Glucose and fructose metabolism in P
Regulatory Tasks of the Phosphoenolpyruvate-Phosphotransferase System of Pseudomonas putida in Central Carbon Metabolism. Max Chavarría, et al. mBio. 2012 Mar-Apr;3(2):e00028-12. PMC3312210, FIG 2

Glucose and fructose metabolism in P. putida. The scheme summarizes the network of reactions in cells growing on either sugar as the sole carbon source. The upper metabolic domain comprises the Entner-Doudoroff (ED) pathway, the Embden-Meyerhof-Parnas (EMP) glycolytic route and the pentose phosphate pathway (PPP, represented as a cycle). The lower metabolic domain encompasses the phosphoenolpyruvate-pyruvate-oxaloacetate (PEP-Pyr-OAA) node, including the pyruvate shunt and the TCA cycle. The metabolites involved in each of the corresponding transformations are indicated: G6P, glucose 6-phosphate; F1P, fructose 1-phosphate; FBP, fructose 1,6-bisphosphate; 6PG, 6-phosphogluconate; 2K6PG, 2-keto-6-phosphogluconate; 2K3D6P, 2-keto-3-deoxy-6-phosphogluconate; GA3P, glyceraldehyde 3-phosphate; DHAP, dihydroxyacetone phosphate; PEP, phosphoenolpyruvate; Pyr, pyruvate; AcCoA, acetyl-CoA; OAA, oxaloacetate; 2-OX, 2-oxoglutarate. The enzymes that catalyze each of the transformations are shown with the corresponding ORF code from the P. putida genome: FruBA, permease/phosphotransferase system for fructose (); Pgi, glucose-6-phosphate isomerase (PP_1808); Fbp, fructose 1,6-bisphosphate phosphatase (PP_5040); Fda, fructose 1,6-bisphosphate aldolase (PP_4960); Zwf-1, glucose 6-phosphate 1-dehydrogenase (PP_1022); Edd, phosphogluconate dehydratase (PP_1010); Eda, keto-hydroxyglutarate-aldolase (PP_1024); TpiA, triosephosphate isomerase (PP_4715); Gap, glyceraldehyde-3-phosphate dehydrogenase (PP_1009); Pgk, phosphoglycerate kinase (PP_4963); Pgm, phosphoglyceromutase (PP_5056); Eno, phosphopyruvate hydratase (PP_1612); PykA, pyruvate kinase (PP_1362); AceE, pyruvate dehydrogenase subunit E1 (PP_0339); AceF, dihydrolipoamide acetyltransferase (PP_0338); LpdG, dihydrolipoamide dehydrogenase (PP_4187); GltA, citrate synthase (PP_4194); AcnA, aconitate hydratase 1 (PP_2112); AcnB, aconitate hydratase 2 (PP_2339); Icd, isocitrate dehydrogenase (PP_4011); Kgd, alpha-ketoglutarate decarboxylase (PP_4189); KgdB, dihydrolipoamide acetyltransferase (PP_4188); SucA, 2-oxoglutarate dehydrogenase E1 component (PP_4189); SucC, succinyl-CoA synthetase beta subunit (PP_4186); SucD, succinyl-CoA synthetase (PP_4185); SdhA, succinate dehydrogenase flavoprotein subunit (PP_4191); SdhB, succinate dehydrogenase iron sulfur subunit (PP_4190); SdhC, succinate dehydrogenase, cytochrome b556 subunit (PP_4193); SdhD, succinate dehydrogenase, hydrophobic membrane anchor protein (PP_4192); Fum, fumarate hydratase (PP_0897); Mdh, malate dehydrogenase (PP_0654); OadA, pyruvate carboxylase subunit B (PP_5346); AccC-2, pyruvate carboxylase subunit A (PP_5347); MaeB, malic enzyme (PP_5085); Ppc, phosphoenolpyruvate carboxylase (PP_1505). The 16 sites of the network where metabolic fluxes could be calculated as explained in the text are indicated.

Automatic matches of the figure's words to Homo sapiens gene names (unchecked): UBR5, MAEA, MAP4K3, EDA, THADA, ADCY9, ADCY6, ADCY7, ADCY4, ADCY10, RASA1, ENO3, ADCY8, ENO1, FBP1, GAD1, PAEP, ENO4, PRKG1, ENO2, ADCY5, ADCY1, VCAN, ADCY3, ADCY2
